MNXR171637: reaction in the MetaNetX namespace

Reaction: N(4)-(alpha-D-Man-(1->2)-alpha-D-Man-(1->2)-alpha-D-Man-(1->3)-[alpha-D-Man-(1->2)-alpha-D-Man-(1->3)-[alpha-D-Man-(1->2)-alpha-D-Man-(1->6)]-alpha-D-Man-(1->6)]-beta-D-Man-(1->4)-beta-D-GlcNAc-(1->4)-beta-D-GlcNAc)-L-asparaginyl-[protein] (N-glucan mannose isomer 9A1,2,3B1,2,3) + UDP-alpha-D-glucose = N(4)-(alpha-D-Glc-(1->3)-alpha-D-Man-(1->2)-alpha-D-Man-(1->2)-alpha-D-Man-(1->3)-[alpha-D-Man-(1->2)-alpha-D-Man-(1->3)-[alpha-D-Man-(1->2)-alpha-D-Man-(1->6)]-alpha-D-Man-(1->6)]-beta-D-Man-(1->4)-beta-D-GlcNAc-(1->4)-beta-D-GlcNAc)-L-asparaginyl-[protein] + UDP
Not balanced or not checked.
Compounds:
- N(4)-(alpha-D-Man-(1->2)-alpha-D-Man-(1->2)-alpha-D-Man-(1->3)-[alpha-D-Man-(1->2)-alpha-D-Man-(1->3)-[alpha-D-Man-(1->2)-alpha-D-Man-(1->6)]-alpha-D-Man-(1->6)]-beta-D-Man-(1->4)-beta-D-GlcNAc-(1->4)-beta-D-GlcNAc)-L-asparaginyl-[protein] (N-glucan mannose isomer 9A1,2,3B1,2,3) (MNXM1090859; rheaG:14356)
- UDP-alpha-D-glucose (MNXM1364019; chebi:58885), C15H22N2O17P2, charge -2, SMILES O=C1C=CN([C@@H]2O[C@H](COP(=O)([O-])OP(=O)([O-])O[C@H]3O[C@H](CO)[C@@H](O)[C@H](O)[C@H]3O)[C@@H](O)[C@H]2O)C(=O)N1
- N(4)-(alpha-D-Glc-(1->3)-alpha-D-Man-(1->2)-alpha-D-Man-(1->2)-alpha-D-Man-(1->3)-[alpha-D-Man-(1->2)-alpha-D-Man-(1->3)-[alpha-D-Man-(1->2)-alpha-D-Man-(1->6)]-alpha-D-Man-(1->6)]-beta-D-Man-(1->4)-beta-D-GlcNAc-(1->4)-beta-D-GlcNAc)-L-asparaginyl-[protein] (MNXM1090860; rheaG:14357)
- UDP (MNXM1102128; chebi:58223), C9H11N2O12P2, charge -3, SMILES O=C1C=CN([C@@H]2O[C@H](COP(=O)([O-])OP(=O)([O-])[O-])[C@@H](O)[C@H]2O)C(=O)N1

The same reaction in each source database:
- Rhea 61304: N(4)-(alpha-D-Man-(1->2)-alpha-D-Man-(1->2)-alpha-D-Man-(1->3)-[alpha-D-Man-(1->2)-alpha-D-Man-(1->3)-[alpha-D-Man-(1->2)-alpha-D-Man-(1->6)]-alpha-D-Man-(1->6)]-beta-D-Man-(1->4)-beta-D-GlcNAc-(1->4)-beta-D-GlcNAc)-L-asparaginyl-[protein] (N-glucan mannose isomer 9A1,2,3B1,2,3) + UDP-alpha-D-glucose = N(4)-(alpha-D-Glc-(1->3)-alpha-D-Man-(1->2)-alpha-D-Man-(1->2)-alpha-D-Man-(1->3)-[alpha-D-Man-(1->2)-alpha-D-Man-(1->3)-[alpha-D-Man-(1->2)-alpha-D-Man-(1->6)]-alpha-D-Man-(1->6)]-beta-D-Man-(1->4)-beta-D-GlcNAc-(1->4)-beta-D-GlcNAc)-L-asparaginyl-[protein] + UDP + H(+)
